Events in order:
1. Molecular initiating event: peroxisome proliferator activated receptor promoter demethylation [molecular level]
2. Molecular initiating event: chronic high fat diet [individual level]
3. Key event: activation of CCAAT/enhancer-binding protein alpha [molecular level]
4. Key event: Activation of specific nuclear receptors, PPAR-gamma activation [molecular level]
5. Key event: increased adipogenesis [tissue level]
6. Key event: decreased dopamine [molecular level]
7. Key event: decreased DNA methylation of tyrosine hydroxylase [cellular level]
8. Key event: decreased methylation of dopamine transporter promoter [cellular level]
9. Key event: decreased reward [individual level]
10. Adverse outcome: obesity [individual level]

Causal links:
- peroxisome proliferator activated receptor promoter demethylation -> Activation of specific nuclear receptors, PPAR-gamma activation (adjacent)
- activation of CCAAT/enhancer-binding protein alpha -> Activation of specific nuclear receptors, PPAR-gamma activation (adjacent)
- activation of CCAAT/enhancer-binding protein alpha -> increased adipogenesis (adjacent)
- chronic high fat diet -> decreased dopamine (adjacent)
- Activation of specific nuclear receptors, PPAR-gamma activation -> increased adipogenesis (adjacent)
- decreased dopamine -> decreased reward (adjacent)
- decreased reward -> decreased DNA methylation of tyrosine hydroxylase (adjacent)
- decreased reward -> decreased methylation of dopamine transporter promoter (adjacent)
- decreased reward -> decreased dopamine (adjacent)
- increased adipogenesis -> obesity (non-adjacent)
- decreased DNA methylation of tyrosine hydroxylase -> obesity (non-adjacent)
- decreased methylation of dopamine transporter promoter -> obesity (non-adjacent)
- decreased DNA methylation of tyrosine hydroxylase -> decreased dopamine (non-adjacent)
- decreased methylation of dopamine transporter promoter -> decreased dopamine (non-adjacent)

Prototypical stressors: Tributyltin (CAS 688-73-3)

Name: Epigenetic modification of PPARG leading to adipogenesis
Adverse outcome pathway 72, AOP-Wiki. Short name: PPARG mod to adipogenesis

Evidence for chemical initiation (peroxisome proliferator activated receptor promoter demethylation):
1.1 Binding and activation of receptor
PPARγ ligands thiazolidinediones (Rosiglitazone, Pioglitazone, Troglitazone) (Lehmann et al. 1995), (Forman et al. 1995), (Willson et al. 2000).
Phthalates
MEHP (CAS 4376-20-9) directly binds to PPARγ (Lapinskas et al. 2005), (ToxCastTM Data)in vitro and in silico (Feige et al. 2007), (Rotman et al. 2008), (Kaya et al. 2006) and activates this receptor in transactivation assays (Maloney & Waxman 1999), (Hurst & Waxman 2003b), (Venkata et al. 2006), (ToxCastTM Data). In summary, there is experimental in vitro evidence for binding and transcriptional activation of PPARγ. DEHP (CAS 117-81-7) was not found to bind and activate PPARγ (Lapinskas et al. 2005), (Maloney & Waxman 1999). However recent studies show activation of PPARγ by DEHP(ToxCastTM Data), (Pereira-Fernandes et al. 2013). DEHP was also found to increase the levels of PPARγ in vitro (Lin et al. 2011). Notably, PPARγ is responsive to DEHP in vitro and is translocated to the nucleus (in primary Sertoli cells) (Dufour et al. 2003), (Bhattacharya et al. 2005).
Parabens
Butylparaben was not found to bind to the PPARγ (ToxCastTM Data), but activated the human PPARγ (ToxCastTM Data), (Pereira-Fernandes et al. 2013) and mPPARγ in reporter gene assay (Taxvig et al., 2012).
Phenols
Bisphenol A was not found to bind to the PPARγ (ToxCastTM Data), but activated the human PPARγ (ToxCastTM Data), (Pereira-Fernandes et al. 2013) but not mouse PPARγ (Taxvig et al., 2012) in reporter gene assay. BPA was also reported to increase PPARγ (mRNA) in ovarian granulosa cell line and human luteinized granulosa cells (Kwintkiewicz, Nishi, Yanase, & Giudice, 2010).
Organotin
Tributyltin (TBT) activates all three heterodimers of PPAR with RXR, primarily through its interaction with RXR (le Maire et al. 2009).
1.2 Activation of target genes
MEHP activation of endogenous PPARγ target genes was evidenced by the stimulation of PPARγ-dependent adipogenesis in the 3T3-L1 cell differentiation model (Hurst & Waxman, 2003).